Pathway figure: TCR signaling pathway leading to NFKB and JNK activation
Paper: The Role of CARMA1 in T Cells. Marly I. Roche, et al. Crit Rev Immunol. ;33(3):219-243. PMC3690520, F3
Candidate Homo sapiens genes, from OCR of the figure and alias matching: APC, PDK1, MALT1, CD28, BCL10

Caption: Schematic of TCR signaling pathway leading to NF-κB and JNK activation.
